Complex: AKT1-FANCI-FANCD2-PHLPP1-PHLPP2-USP1-WDR48 complex
Species: Homo sapiens
Database: CORUM
Cell line: HEK293 cells
Purification: coimmunoprecipitation
Reference: PMID 27097374

Subunits (7):
- AKT1 (AKT serine/threonine kinase 1): RAC-alpha serine/threonine-protein kinase
- FANCD2 (FA complementation group D2): Fanconi anemia group D2 protein
- FANCI (FA complementation group I): Fanconi anemia group I protein
- PHLPP1 (PH domain and leucine rich repeat protein phosphatase 1): PH domain leucine-rich repeat-containing protein phosphatase 1
- PHLPP2 (PH domain and leucine rich repeat protein phosphatase 2): PH domain leucine-rich repeat-containing protein phosphatase 2
- USP1 (ubiquitin specific peptidase 1): Ubiquitin carboxyl-terminal hydrolase 1
- WDR48 (WD repeat domain 48): WD repeat-containing protein 48
